neocuproine
organism not stated, Comparative Toxicogenomics Database, MeSH C002701

Interactions in context:
- [neocuproine binds to Copper] which results in increased degradation of APP protein modified form (PMID 17680773)
- [neocuproine binds to Zinc] which results in increased degradation of APP protein modified form (PMID 17680773)
- pyrazolanthrone inhibits the reaction [[neocuproine binds to Copper] which results in increased degradation of APP protein modified form] (PMID 17680773)
- N-(2(R)-2-(hydroxamidocarbonylmethyl)-4-methylpentanoyl)-L-tryptophan methylamide inhibits the reaction [[neocuproine binds to Copper] which results in increased degradation of MMP2 protein modified form] (PMID 17680773)
- [neocuproine binds to Copper] which results in increased activity of MMP2 protein (PMID 17680773)
